A 68930
Homo sapiens, Comparative Toxicogenomics Database, MeSH C065380

A 68930 affects the localization of protein:
- DRD1 (PMID 15985612)

Interactions in context:
- A 68930 binds to and results in increased activity of DRD1 protein (PMID 15985612)
- SCH 23390 inhibits the reaction [A 68930 affects the localization of DRD1 protein] (PMID 15985612)
